Regulated entity: SATB2
Type: protein
Organism: Homo sapiens
Identifier: Q9UPW6
Protein name: DNA-binding protein SATB2

Curated causal relations that act on it:
SMAD1 (SMAD family member 1) up-regulates the quantity of SATB2 by transcriptional regulation.
  Evidence (PMID 22219353; Mus musculus): Chromatin immunoprecipitation (ChIP) revealed a subset of the BIG (BMP4 induced genes) signature, including Satb2, Smad6, Hand1, Gadd45γ and Gata3, that was bound by Smad1/5 in the developing mandible, revealing direct Smad-mediated regulation

SMAD5 (SMAD family member 5) up-regulates the quantity of SATB2 by transcriptional regulation.
  Evidence (PMID 22219353; Mus musculus): Chromatin immunoprecipitation (ChIP) revealed a subset of the BIG (BMP4 induced genes) signature, including Satb2, Smad6, Hand1, Gadd45γ and Gata3, that was bound by Smad1/5 in the developing mandible, revealing direct Smad-mediated regulation

PIAS1 (E3 SUMO-protein ligase PIAS1) down-regulates the activity of SATB2 by sumoylation at Lys350 (PPIPRAVkPEPTNSS), Lys233 (YKKYKKIkVERVERE).
  Evidence (PMID 14701874; Homo sapiens, HEK-293 cell): We found that SATB2 differs from the closely related thymocyte-specific protein SATB1 by modifications of two lysines with the small ubiquitive related modifier (SUMO), which are augmented specifically by the SUMO E3 ligase PIAS1.